Arsenate reductase (arsC, b3503, UniProt P0AB96); also called Arsenical pump modifier

Organism: Escherichia coli K-12 MG1655
EC: 1.20.4.1
General function: Involved in arsenate reductase (glutaredoxin) activity
Specific function: Reduction of arsenate [As(V)] to arsenite [As(III)]. This protein expands the substrate specificity of ArsAB pump which can extrude arsenite and antimonite to allow for arsenate pumping and resistance

Reactions
Arsenate ion + Glutaredoxin <=> Arsenite + Glutaredoxin disulfide + Water

Metabolites
Arsenate; Arsenite; Glutathione; Glutathione disulfide; Water

Gene Ontology
Function: arsenate reductase (glutaredoxin) activity; arsenate reductase activity; catalytic activity; oxidoreductase activity
Process: metabolic process; oxidation reduction

References
PMID 9278503, PMID 7721697, PMID 16738553, PMID 8041620